Organism: Escherichia coli K-12 MG1655
General function: anaerobic respiration
Specific function: Necessary for nitrate inducible formate dehydrogenase activity.

Gene Ontology:
Function: anaerobic respiration; cytoplasm; formate dehydrogenase (NAD+) activity; formate dehydrogenase complex

Protein: Protein FdhD (fdhD, b3895, UniProt P32177)